MBFA9 synthesis pathway
Transcriptome analysis of polysaccharide-based microbial flocculant MBFA9 biosynthesis regulated by nitrogen source. Lili Fu, et al. Sci Rep. 2020;10:2918. PMC7031244, F5

Automatic matches of the figure's words to Homo sapiens gene names (unchecked): WDTC1
